Flcn (MGI:MGI:2442184)
Organism: Mus musculus
Type: Gene Ontology causal activity model

Annotated activities:
- Flcn acts causally upstream of or within negative regulation of cell proliferation involved in kidney development [mutant phenotype: PMID 18182616, PMID 18974783, PMID 19843504]
- Flcn acts causally upstream of or within negative regulation of ERK1 and ERK2 cascade [mutant phenotype: PMID 18182616, PMID 21258407]
- Flcn acts causally upstream of or within regulation of pro-B cell differentiation [mutant phenotype: PMID 22709692]
- Flcn acts causally upstream of or within positive regulation of transforming growth factor beta receptor signaling pathway [mutant phenotype: PMID 21258407]
- Flcn acts causally upstream of or within negative regulation of phosphatidylinositol 3-kinase/protein kinase B signal transduction [mutant phenotype: PMID 19850877]
- Flcn acts causally upstream of or within in utero embryonic development [mutant phenotype: PMID 21258407]
- Flcn acts causally upstream of or within positive regulation of TOR signaling [mutant phenotype: PMID 19234517]
- Flcn acts causally upstream of or within positive regulation of intrinsic apoptotic signaling pathway [mutant phenotype: PMID 21258407]
- Flcn acts causally upstream of or within regulation of TOR signaling [mutant phenotype: PMID 19843504]
- Flcn acts causally upstream of or within negative regulation of TOR signaling [mutant phenotype: PMID 18182616, PMID 18974783, PMID 21258407]
- Flcn acts causally upstream of or within hemopoiesis [mutant phenotype: PMID 21258407]
Other statements:
- obsolete histone acetylation (occurs in embryonic stem cell) [mutant phenotype: PMID 21258407]